MNXR172006: reaction in the MetaNetX namespace

Reaction: neocasomorphin-(1-5) (MNXM1094951) + L-isoleucine (MNXM728337) = neocasomorphin (MNXM1363649) + H2O (WATER)
Mass and charge balanced.
Compounds:
- neocasomorphin-(1-5) (MNXM1094951; chebi:147418), C29H40N5O9, charge -1, SMILES CC(C)[C@H](NC(=O)[C@@H]1CCCN1C(=O)[C@@H]([NH3+])CC1=CC=C(O)C=C1)C(=O)N[C@@H](CCC(=O)[O-])C(=O)N1CCC[C@H]1C(=O)[O-]
- L-isoleucine (MNXM728337; chebi:58045), C6H13NO2, charge 0, SMILES CC[C@H](C)[C@H]([NH3+])C(=O)[O-]
- neocasomorphin (MNXM1363649; chebi:147417), C35H51N6O10, charge -1, SMILES CC[C@H](C)[C@H](NC(=O)[C@@H]1CCCN1C(=O)[C@H](CCC(=O)[O-])NC(=O)[C@@H](NC(=O)[C@@H]1CCCN1C(=O)[C@@H]([NH3+])CC1=CC=C(O)C=C1)C(C)C)C(=O)[O-]
- H2O (WATER; mnx:WATER), H2O, charge 0, SMILES [H]O[H]

The same reaction in each source database:
- Rhea 63600: neocasomorphin + H2O = neocasomorphin-(1-5) + L-isoleucine
